A compound

[Properties]
  Formula: C9H8N2O2
  Exact mass: 176.0586
  Mol weight: 176.17

[Reactions]
  4-Nitroquinoline N-oxide + 2 NADH + 2 H+ <=> this compound + 2 NAD+ + H2O (R04228, EC 1.7.1.9)
  4-Nitroquinoline N-oxide + 2 NADPH + 2 H+ <=> this compound + 2 NADP+ + H2O (R04229, EC 1.7.1.9)

Name of this compound: 4-Hydroxyaminoquinoline N-oxide
KEGG compound C04050

[Cross-references]
  CAS: 4637-56-3
  PubChem: 6751
  ChEBI: 28469
  J-GLOBAL: J2.218G
